Reaction: steroid,reduced ferredoxin:oxygen oxidoreductase (11-hydroxylating)
KEGG reaction R02843

## Equation
11-Deoxycortisol + 2 Reduced ferredoxin + Oxygen + 2 H+ <=> Cortisol + 2 Oxidized ferredoxin + H2O

## Compounds
  H2O (C00001, H2O)
  Oxygen (C00007, O2)
  H+ (C00080, H)
  Reduced ferredoxin (C00138)
  Oxidized ferredoxin (C00139)
  Cortisol (C00735, C21H30O5)
  11-Deoxycortisol (C05488, C21H30O4)

## Substrate-product pairs
  Cortisol / 11-Deoxycortisol (RC00661)

## Pathways
  Steroid hormone biosynthesis (map00140)
  Metabolic pathways (map01100)

## Modules
  C21-Steroid hormone biosynthesis, progesterone => cortisol/cortisone (M00109)

## Enzymes
  1.99.1.8 Deleted entry (EC 1.14.15.4)

## Orthologs
  steroid 11beta-monooxygenase (CYP11B1, K00497): human CYP11B1
  steroid 11beta-monooxygenase / corticosterone 18-monooxygenase (CYP11B2, K07433): human CYP11B2
